Ortholog: ribosome production factor 2
KEGG ortholog K14847
Symbol: RPF2

[Functional classification]
* KEGG Orthology (KO) > Brite Hierarchies > Protein families: genetic information processing > Ribosome biogenesis
* Ribosome biogenesis > Eukaryotic type > Pre-60S particles > Other pre-60S particles

[Genes in model organisms]
* Homo sapiens (human): RPF2
* Mus musculus (house mouse): Rpf2
* Drosophila melanogaster (fruit fly): Non3
* Caenorhabditis elegans (nematode): Y54E10A.10
* Saccharomyces cerevisiae (budding yeast): RPF2
* Arabidopsis thaliana (thale cress): AT3G23620
* Rattus norvegicus (rat): Rpf2, Rpf2l1
* Danio rerio (zebrafish): rpf2
* Schizosaccharomyces pombe (fission yeast): rpf2
* Oryza sativa japonica (Japanese rice): OsJ_01990

[References]
* Zhang J et al. Assembly factors Rpf2 and Rrs1 recruit 5S rRNA and ribosomal proteins rpL5 and rpL11 into nascent ribosomes. Genes Dev 21:2580-92 (2007) PMID:17938242
* Bogengruber E et al. Functional analysis in yeast of the Brix protein superfamily involved in the biogenesis of ribosomes. FEMS Yeast Res 3:35-43 (2003) PMID:12702244
